Target: Carboxypeptidase N, polypeptide 1
Class: enzyme
Family: M14: Carboxypeptidase A
Genes: human CPN1; mouse Cpn1; rat Cpn1

Ligands:
SQ-24,798 (inhibitor, inhibition; pKi 8.7; human; PMID 17990866)
compound 3 [PMID: 14640538] (inhibitor, inhibition; pIC50 7.8; human; PMID 14640538)